Reaction: ATP:2'-deoxy-5-hydroxymethylcytidine-5'-diphosphate phosphotransferase
KEGG reaction R00139

## Equation
2'-Deoxy-5-hydroxymethylcytidine-5'-diphosphate + ATP <=> 2'-Deoxy-5-hydroxymethylcytidine-5'-triphosphate + ADP

## Compounds
- ATP (C00002, C10H16N5O13P3)
- ADP (C00008, C10H15N5O10P2)
- 2'-Deoxy-5-hydroxymethylcytidine-5'-diphosphate (C11038, C10H17N3O11P2)
- 2'-Deoxy-5-hydroxymethylcytidine-5'-triphosphate (C11039, C10H18N3O14P3)

## Substrate-product pairs
- ATP / ADP (RC00002)
- 2'-Deoxy-5-hydroxymethylcytidine-5'-diphosphate / 2'-Deoxy-5-hydroxymethylcytidine-5'-triphosphate (RC00002)

## Pathways
- Pyrimidine metabolism (map00240)

## Enzymes
- nucleoside-diphosphate kinase (EC 2.7.4.6)

## Orthologs
- nucleoside-diphosphate kinase (ndk, NME, K00940): human NME6, NME7, NME1, NME2, NME3, NME4, NME1-NME2, NME5; budding yeast YNK1; Arabidopsis NDPK1, NDPK3, AT4G23900, NDPK2; E. coli ndk
